SCARNA20 (Homo sapiens): relations recorded in Comparative Toxicogenomics Database

SCARNA20 is affected by Arsenic [PMID 25304211]; doxorubicin [PMID 29803840]; valproic acid [PMID 29154799].